Reaction: 2 Na(+) [side 1] + chloride [side 1] + L-tyrosine [side 1] = 2 Na(+) [side 2] + chloride [side 2] + L-tyrosine [side 2]
Mass and charge balanced. Transport between compartments.
Compounds:
- Na(+) (MNXM27; chebi:29101), Na, charge 1, SMILES [Na+]
- chloride (MNXM735978; chebi:17996), Cl, charge -1, SMILES [Cl-]
- L-tyrosine (MNXM76; chebi:58315), C9H11NO3, charge 0, SMILES [NH3+][C@@H](CC1=CC=C(O)C=C1)C(=O)[O-]

The same reaction in each source database:
- BiGG: Chloride [cytosol] + 2 Sodium [cytosol] + L-Tyrosine [cytosol] = Chloride [extracellular] + 2 Sodium [extracellular] + L-Tyrosine [extracellular]
- Rhea: L-tyrosine(out) + chloride(out) + 2 Na(+)(out) = L-tyrosine(in) + chloride(in) + 2 Na(+)(in)
- VMH: 2 Sodium [extracellular] + Chloride [extracellular] + L-tyrosine [extracellular] => 2 Sodium [cytosol] + Chloride [cytosol] + L-tyrosine [cytosol]

Names: Transport of L-Tyrosine into the intestinal cells by ATB0 transporter

Source identifiers: BiGG TYRATB0tc, Rhea 71339, VMH TYRATB0tc
MetaNetX MNXR104989
